sulfoquinovose degradation IV (MetaCyc pathway; reactions matched in BKMS-react)

- 6-dehydroglucose reductase (EC 1.1.1.432): D-glucose + NADP+ = 6-dehydro-D-glucose + NADPH + H+
   note: natural substrates
   ids: MetaCyc RXN-22962; BRENDA BR53438
- sulfoquinovose monooxygenase (EC 1.14.14.181): 6-sulfo-D-quinovose + dioxygen + FADH2 = 6-dehydro-D-glucopyranose + sulfite + H2O + FAD + H+
   note: natural substrates
   ids: MetaCyc RXN-22961
Gene names in square brackets are Swiss-Prot proteins with that EC number.